Cooperative gene regulation for mitochondrial quality control by Nrf2 and ATF4
Role of the ISR-ATF4 pathway and its cross talk with Nrf2 in mitochondrial quality control. Shuya Kasai, et al. J Clin Biochem Nutr. 2019 Jan;64(1):1-12. PMC6348405, F6

Cooperative gene regulation for mitochondrial quality control by Nrf2 and ATF4. It is becoming clear that mitochondrial stress activates ATF4. In certain tissues, such as in the heart, mitochondrial stresses can also activate Nrf2 in a tissue-dependent manner. ATF4 and Nrf2 induce certain stress response genes (ER chaperone and amino acid synthetic genes by ATF4 and antioxidant genes by Nrf2), but both factors regulate the genes that are important for the mitochondrial quality control. Notably, Nrf2 and ATF4 physically interact. Nrf2 inhibits ATF4 binding to the CHOP promoter region and cooperatively regulates antioxidant genes, such as HO-1 and xCT, and the anti-apoptotic gene ORP150.

Candidate Homo sapiens genes, from OCR of the figure and alias matching: TRIB3, ASNS, SHMT2, PSAT1, MTHFD2, ATF4, TXNRD1, PINK1
